RRP42 (SGD:S000002269)
GO-CAM causal activity model. Organism: Saccharomyces cerevisiae S288C.

Annotated activities:
- RRP42 acts in TRAMP-dependent tRNA surveillance pathway [direct assay: PMID 15828860]
- RRP42 has no recorded molecular function [no data found: GO_REF:0000015]
- RRP42 acts in rRNA catabolic process [mutant phenotype: PMID 10508172]
- RRP42 acts in exonucleolytic trimming to generate mature 3'-end of 5.8S rRNA from tricistronic rRNA transcript (SSU-rRNA, 5.8S rRNA, LSU-rRNA) [mutant phenotype: PMID 10508172]
Other statements:
- RRP42 (part of cytoplasmic exosome (RNase complex)) [direct assay: PMID 19046973]
- RRP42 (part of nuclear exosome (RNase complex)) [direct assay: PMID 10465791]
- cytoplasmic exosome (RNase complex)
- exonucleolytic trimming to generate mature 3'-end of 5.8S rRNA from tricistronic rRNA transcript (SSU-rRNA, 5.8S rRNA, LSU-rRNA)
- nuclear exosome (RNase complex)